Caption: Sugar phosphate stress caused due to intracellular accumulation of phosphosugars triggers expression of the transcription factor SgrR. SgrR, in turn induces transcription of the 227 nucleotide sRNA SgrS, which also encodes a small 43 aa protein SgrT (blue). The other features of this sRNA include the base-pairing region (red) and the Hfq binding region (poly U tail). To relieve the sugar phosphate stress SgrS represses translation of mRNAs coding for sugar transporters (PtsG and ManXYZ) and other mRNAs involved in various metabolic pathways (Asd, AdiY, FolE and PurR) to help restore metabolic homeostasis during stress conditions. SgrS also activates translation of a phosphatase (YigL) that dephosphorylates the phosphosugars for export out of the cell. SgrT meanwhile is expressed from SgrS later and inhibits the activity of the glucose transporter PtsG, thereby both the sRNA and the encoded small protein act together in the same pathway to combat sugar phosphate stress.
Paper: Dual-function RNAs. Medha Raina, et al. Microbiol Spectr. 2018 Sep;6(5):10.1128/microbiolspec.RWR-0032-2018. PMC6130917, F1
Pathway figure: Sugar phosphate stress caused due to intracellular accumulation of phosphosugars triggers expression of the transcription factor SgrR
